SDC2: pathway-derived functional interactions
Reactome functional interaction network. Organism: Homo sapiens.

- SDC2 acts on [activation, same complex, shared input] RASA1.
- SDC2 acts on [activation] CASP3, CX3CR1, FOS, JUN, MAPK8, PIK3CA, PIK3R1, PLCG1, PRKACA, STAT1.
- SDC2 acts on and is acted on by [activation, catalysis, same complex, shared input] FAM20C.
- SDC2 acts on and is acted on by [activation, same complex, shared input] SRC.
- SDC2 acts on and is acted on by [activation] MAPK1, MAPK3.
- SDC2 is acted on by [activation, same complex, shared input] HRAS.
- SDC2 is acted on by [activation] EPHB2, FAM20A, HAVCR1, NRP1, RHOA.
- SDC2 is acted on by [catalysis] B3GALT6, B3GAT1, B3GAT2, B3GAT3, B4GALT7, EXT1, EXT2, FURIN, GLCE, HPSE, HS2ST1, HS3ST1, HS3ST2, HS3ST3A1, HS3ST3B1, HS3ST5, HS3ST6, HS6ST1, HS6ST2, LRP1, LRP2, LRP8, NDST1, NDST2, XYLT1, XYLT2.
- SDC2 is acted on by [expression control] EP300.
- SDC2 is functionally linked, without direction, to [catalysis, inhibition] TMPRSS2.
- SDC2 is functionally linked, without direction, to [same complex, same reaction, shared input] RACK1.
- SDC2 is functionally linked, without direction, to [same complex, shared input] ACE2, APOA1, APOA2, APOA4, APOB, APOC2, APOC3, APOE, CASK, CAV2, CBL, CSF2, CXCL8, EPB41, EZR, FGF2, FN1, FRS2, GAB1, GRB2, HPSE2, ITGA2, ITGB1, KNG1, LAMA1, LAMA3, MMP2, NF1, PRKCD, PSG1, PTPN11, SDCBP, SHC1, SOS1, SPRY2, TGFB1, TNFRSF13B, TRAPPC4, VTN.